Organism: Homo sapiens

Regulation collected from pathway and interaction resources:
- ATM (Serine-protein kinase ATM) acts on [this gene product] [SPIKE; PMID 17525332]
- AR (Androgen receptor) regulates transcription of [this gene product] [HTRIdb; PMID 20610535]
- E2F4 (Transcription factor E2F4) regulates transcription of [this gene product] [HTRIdb; PMID 17531812]
- Binding partners, no direction known: ABI3 [HuRI, IntAct; PMID 25416956, 32296183]; AIFM1 [HINT, IntAct; PMID 22371500, 33961781]; CEP70 [HuRI, IntAct; PMID 25416956, 32296183]; DYNLL1 [HINT, HuRI, IntAct; PMID 33961781, 35271311, 25416956, 32296183]; DYNLL2 [HINT, HuRI, IntAct; PMID 33961781, 35271311, 32296183]; EIF4E [HuRI, IntAct; PMID 24722188, 25416956, 32296183]; FHL2 [HuRI, IntAct; PMID 25416956, 32296183]; IHO1 [HuRI, IntAct; PMID 25416956, 32296183]; LMO1 [HuRI, IntAct; PMID 25416956, 32296183]; LMO4 [HuRI, IntAct; PMID 25416956, 32296183]; MAGEB4 [HuRI, IntAct; PMID 25416956, 32296183]; MOB1A [HuRI, IntAct; PMID 25416956, 32296183]; NCOA1 [DOMINO, Lit-BM-17, SPIKE; PMID 17476305]; TLE5 [HuRI, InnateDB; PMID 25416956]; TXLNA [HuRI, IntAct; PMID 25416956, 32296183]

Intercellular roles and location: intracellular

Target: KANK2
Identifier: Q63ZY3
Protein name: KN motif and ankyrin repeat domain-containing protein 2